Lrg1 (MGI:MGI:1924155)
GO-CAM causal activity model. Organism: Mus musculus.

Annotated activities:
- Lrg1 acts causally upstream of or within positive regulation of transforming growth factor beta receptor signaling pathway [genetic interaction: PMID 23868260]
- Lrg1 acts causally upstream of or within response to bacterium [expression pattern: PMID 23012479]
- Lrg1 acts causally upstream of or within positive regulation of endothelial cell proliferation [mutant phenotype: PMID 23868260]
- Lrg1 acts causally upstream of or within positive regulation of angiogenesis [direct assay: PMID 23868260]
- Lrg1 acts causally upstream of or within brown fat cell differentiation (results in acquisition of features of adipocyte) [direct assay: PMID 18492766]
- Lrg1 has transforming growth factor beta receptor binding; input Tgfbr1 [physical interaction: PMID 23868260]
- Lrg1 has transforming growth factor beta receptor binding; input Tgfbr2 [physical interaction: PMID 23868260]
- Lrg1 has transforming growth factor beta receptor binding; input Eng [physical interaction: PMID 23868260]
Other statements:
- Lrg1 (located in extracellular region) [direct assay: PMID 23868260]